KRT12: pathway-derived functional interactions
Reactome functional interaction network. Organism: Homo sapiens.

- KRT12 is functionally linked, without direction, to [same complex, shared input] KRT1, KRT2, KRT3, KRT4, KRT5, KRT6A, KRT6B, KRT6C, KRT7, KRT71, KRT72, KRT73, KRT74, KRT75, KRT76, KRT77, KRT78, KRT79, KRT8, KRT80, KRT81, KRT82, KRT83, KRT84, KRT85, KRT86.